SMAD3+SMAD4
Organism: Homo sapiens
Identifier: complex of P84022_Q13485

Regulation collected from pathway and interaction resources:
1. EID2 (EP300-interacting inhibitor of differentiation 2) inhibits SMAD3+SMAD4 [SIGNOR; PMID 14612439]
2. NUP214 (Nuclear pore complex protein Nup214) activates SMAD3+SMAD4 [SIGNOR; PMID 12917407]
3. PIAS4 (E3 SUMO-protein ligase PIAS4) inhibits SMAD3+SMAD4 [SIGNOR; PMID 12904571]
4. SKI (Ski oncogene) inhibits SMAD3+SMAD4 [SIGNOR; PMID 12793438]
5. SKIL (Ski-like protein) inhibits SMAD3+SMAD4 [SIGNOR; PMID 12793438]
6. VPS39 (Vam6/Vps39-like protein) inhibits SMAD3+SMAD4 [SIGNOR; PMID 12941698]

Intercellular roles and location: intracellular